EC 3.2.1.21: beta-glucosidase (BRENDA) (part 19 of 32)
Reaction: Hydrolysis of terminal, non-reducing beta-D-glucosyl residues with release of beta-D-glucose

Protein in Cellulomonas biazotea: studied in [Lau 2001]; parent wild-type strain NIAB 442 and a deoxyglucose- and streptomycin-resistant mutant strain thereof [Rajoka 2004]; wild-type strain and mutant strain 51 SMr [Rajoka 2005]; cba3 (G1C1T5) (gene cba3) [Chan 2012]
Natural substrates and products in Cellulomonas biazotea: cellobiose + H2O -> 2 beta-D-glucose [Lau 2001, Chan 2012]
Substrates and products in Cellulomonas biazotea: p-nitrophenyl-beta-D-glucopyranoside + H2O -> p-nitrophenol + beta-D-glucose [Lau 2001]; 4-nitrophenyl beta-D-glucopyranoside + H2O -> 4-nitrophenol + beta-D-glucose [Rajoka 2004, Chan 2012]; substrate binding of enzymes from wild-type strain and mutant strain 51 SMr [Rajoka 2005]
Inhibitors (-) in Cellulomonas biazotea: Urea (half-life of the wild-type enzyme at 4 M is 72 min, and of the mutant enzyme 126 min) [Rajoka 2004]
KM in Cellulomonas biazotea: 0.025 mM for p-nitrophenyl-beta-D-glucopyranoside (37°C, pH 7.0) [Lau 2001]; 0.73 mM for cellobiose (37°C, pH 7.0) [Lau 2001]; kinetics, activation energy, and enthalpy and entropy of enzymes from wild-type strain and mutant strain 51 SMr [Rajoka 2005]
Specific activity in Cellulomonas biazotea: 133 µmol/min/mg [Lau 2001]; 20 µmol/min/mg (mutant strain) [Rajoka 2004]
Function in Cellulomonas biazotea: evolution (the enzyme belongs to the glycoside hydrolase family 1, GH1) [Chan 2012]; malfunction (enzyme deletion mutants lacking either the N-terminal 10 amino acids or the C-terminal 10 residues are biologically inactive) [Chan 2012]
Localisation in Cellulomonas biazotea: extracellular [Lau 2001]; intracellular [Rajoka 2004, Rajoka 2005]; extracellular (despite lacking a classical N-terminal signal peptide, the enzyme is a secretory protein) [Chan 2012]
Source tissue in Cellulomonas biazotea: cells grown on straw of Leptochloa fusca, a salt-resistant grass, resulting in high enzyme activity, or on salt culture medium with different carbon sources added, overview [Rajoka 2004]
Variants in Cellulomonas biazotea: the deoxyglucose- and streptomycin-resistant mutant strain shows 1.2-1.5fold higher thermostability and resistance against 4 M urea, and has a lower activation energy compared to the of parent wild-type strain NIAB 442 [Rajoka 2004]; mutant strain 51 SMr is resistant to streptomycin and deoxyglucose, the mutation partially stabilizes the beta-glucosidase [Rajoka 2005]; construction of inactive Cba3 deletants lacking either the N-terminal 10 amino acids or the C-terminal 10 residues [Chan 2012]
Subunits in Cellulomonas biazotea: x * 109000, SDS-PAGE [Lau 2001]
Molecular weight in Cellulomonas biazotea: 109000 Da (x * 109000, SDS-PAGE) [Lau 2001]
pH optimum in Cellulomonas biazotea: 4.8 [Lau 2001]; 7 (assay at) [Rajoka 2004]
pH range in Cellulomonas biazotea: 2.6-7.8 (approx. 50% of maximal activity at pH 3.5, approx. 60% of maximal activity at pH 7.8) [Lau 2001]
Temperature optimum in Cellulomonas biazotea: 70 °C [Lau 2001]; thermodynamics [Rajoka 2004]; 40 °C (assay at) [Rajoka 2004]; 37 °C (assay at) [Chan 2012]
Temperature range in Cellulomonas biazotea: 30-90 °C (approx. 50% of maximal activity at 30°C, approx. 15% of maximal activity at 90°C) [Lau 2001]
Thermal stability in Cellulomonas biazotea: 25-75 °C (comparison of thermostability of the parent wild-type and the mutant strain at 25-75°C over 15 min) [Rajoka 2004]
Cloning in Cellulomonas biazotea: gene cba3, DNA and amino acid sequence determination and analysis, genetic organization, functional expression of the extracellular His6-tagged enzyme in Escherichia coli strain JM101, transformants expressing recombinant Cba3 grow readily in minimal media using cellobiose as the sole carbon source [Chan 2012]
Purification in Cellulomonas biazotea: ammonium sulfate, gel filtration, anion-exchange, reversed-phase HPLC [Lau 2001]; enzymes from wild-type strain NIAB 442, 17fold, and the deoxyglucose- and streptomycin-resistant mutant strain, 23fold, to homogeneity by ammonium sulfate fractionation, anion exchange chromatography, and gel filtration [Rajoka 2004]; recombinant extracellular His6-tagged enzyme from Escherichia coli strain JM101 culture supernatant by cobalt affinity chromatography, cleavage of the fusion protein with thrombin [Chan 2012]
Names used in Cellulomonas biazotea: cellobiase [Lau 2001, Chan 2012]; BglB [Rajoka 2004]; Bgl [Chan 2012]; Cba3 [Chan 2012]; GH1 beta-glucosidase [Chan 2012]

Protein in Fusarium oxysporum: studied in [Christakopoulos 1994, Olajuyigbe 2016]
Natural substrates and products in Fusarium oxysporum: 3-O-beta-D-glucopyranosyl-D-glucopyranose + H2O <=> beta-D-glucose + D-glucose (laminaribiose) [Christakopoulos 1994]; 3-O-beta-D-glucopyranosyl-D-glucopyranose + H2O <=> beta-D-glucose + D-glucose (transglycoslation activity) [Christakopoulos 1994]; 4-O-beta-D-galactopyranosyl-D-glucose + H2O -> beta-D-galactose + D-glucose (lactose) [Christakopoulos 1994]; 4-O-beta-D-glucopyranosyl-D-glucose + H2O <=> beta-D-glucose + D-glucose (cellobiose) [Christakopoulos 1994]; 4-O-beta-D-glucopyranosyl-D-glucose + H2O <=> beta-D-glucose + D-glucose (transglycolsylation reaction, yielding alcohol-beta-glucosides in the presence of alcohols) [Christakopoulos 1994]; 6-O-beta-D-glucopyranosyl-D-glucose + H2O <=> beta-D-glucose + D-glucose (gentiobiose) [Christakopoulos 1994]; 6-O-beta-D-glucopyranosyl-D-glucose + H2O <=> beta-D-glucose + D-glucose (transglycosylation reaction) [Christakopoulos 1994]; cellopentaose + 4 H2O -> 5 D-glucose [Christakopoulos 1994]; cellotetraose + 3 H2O -> 4 D-glucose [Christakopoulos 1994]; cellotriose + 2 H2O -> 3 D-glucose [Christakopoulos 1994]; laminarin + H2O -> beta-D-glucose + ? [Christakopoulos 1994]
Substrates and products in Fusarium oxysporum: (2-hydroxymethylphenyl)-beta-D-glucopyranoside + H2O -> 2-hydroxymethylphenol + beta-D-glucose (low activity) [Christakopoulos 1994]; (2-hydroxymethylphenyl)-beta-D-glucopyranoside + H2O -> 2-hydroxymethylphenol + beta-D-glucose (salicin) [Christakopoulos 1994]; (4-hydroxyphenyl)-beta-D-glucopyranoside + H2O -> 4-hydroxyphenol + beta-D-glucopyranose (arbutin) [Christakopoulos 1994]; (R)-alpha-[(6-O-beta-D-glucopyranosyl-beta-D-glucopyranosyl)oxy]benzeneacetonitrile + H2O -> HCN + ? (amygdalin) [Christakopoulos 1994]; 2-nitrophenyl beta-D-glucopyranoside + H2O -> 2-nitrophenol + D-glucopyranose [Christakopoulos 1994]; 4-methylumbelliferyl-beta-D-glucoside + H2O -> 4-methylumbelliferone + beta-D-glucose (hydrolysis of glucose residues from both ends in an exo-fashion) [Christakopoulos 1994]; 4-nitrophenyl beta-D-glucopyranoside + H2O -> 4-nitrophenol + D-glucopyranose [Christakopoulos 1994]; 4-nitrophenyl-alpha-D-glucoside -> 4-nitrophenol + alpha-D-glucose (less, but significant hydrolysis) [Christakopoulos 1994]; cellobiose + H2O -> 2 beta-D-glucose [Christakopoulos 1994]
Metals and ions in Fusarium oxysporum: Fe2+ (5 mM, 205% of initial activity) [Olajuyigbe 2016]; Mn2+ (5 mM, 168% of initial activity) [Olajuyigbe 2016]
Activators (+) in Fusarium oxysporum: 1-butanol (2.2fold increase of activity at 0.5 M) [Christakopoulos 1994]; methanol (1.4fold increase of activity at 1 M) [Christakopoulos 1994]
Inhibitors (-) in Fusarium oxysporum: beta-D-glucose (competitive inhibition, Ki: 2.05 mM) [Christakopoulos 1994]; D-glucono-1,5-lactone (competitive inhibition, Ki: 0.003 mM) [Christakopoulos 1994]
KM in Fusarium oxysporum: 0.093 mM for 4-nitrophenyl-beta-D-glucopyranoside [Christakopoulos 1994]; 1.8 mM for cellobiose [Christakopoulos 1994]
Specific activity in Fusarium oxysporum: 16.4 µmol/min/mg [Christakopoulos 1994]
Expression in Fusarium oxysporum: up-regulated (growth on methyl cellulose supports the highest yield of beta-glucosidase (177.5 U/mg) at pH 6.0 and 30°C) [Olajuyigbe 2016]
Localisation in Fusarium oxysporum: extracellular [Christakopoulos 1994]
Source tissue in Fusarium oxysporum: cell culture [Christakopoulos 1994]
Subunits in Fusarium oxysporum: monomer (1 * 110000, SDS-PAGE) [Christakopoulos 1994]
Molecular weight in Fusarium oxysporum: 110000 Da (gel filtration) [Christakopoulos 1994]
pH optimum in Fusarium oxysporum: 5-6 [Christakopoulos 1994]; 5 [Olajuyigbe 2016]
Temperature optimum in Fusarium oxysporum: 60 °C [Christakopoulos 1994]; 70 °C [Olajuyigbe 2016]
pH stability in Fusarium oxysporum: 4-7 (3 h, more than 60% residual activity) [Olajuyigbe 2016]
Thermal stability in Fusarium oxysporum: 70 °C (3 h, 83% residual activity) [Olajuyigbe 2016]
Purification in Fusarium oxysporum: to homogeneity, 2step chromatography [Christakopoulos 1994]

Protein in Millerozyma farinosa: studied in [Drider 1993]
Natural substrates and products in Millerozyma farinosa: 2-O-beta-D-glucopyranosyl-D-glucopyranose + H2O -> beta-D-glucose + D-glucose (low activity) [Drider 1993]; 2-O-beta-D-glucopyranosyl-D-glucopyranose + H2O -> beta-D-glucose + D-glucose (sophorose) [Drider 1993]; 3-O-beta-D-glucopyranosyl-D-glucopyranose + H2O -> beta-D-glucose + D-glucose (laminaribiose) [Drider 1993]; 4-O-beta-D-glucopyranosyl-D-glucose + H2O -> beta-D-glucose + D-glucose (cellobiose) [Drider 1993]; 4-O-beta-D-glucopyranosyl-D-glucose + H2O -> beta-D-glucose + D-glucose (low activity) [Drider 1993]; 6-O-beta-D-glucopyranosyl-D-glucose + H2O -> beta-D-glucose + D-glucose (low activity) [Drider 1993]; 6-O-beta-D-glucopyranosyl-D-glucose + H2O -> beta-D-glucose + D-glucose (gentiobiose) [Drider 1993]; alpha-L-arabinofuranose + H2O -> alpha-L-arabinofuranose + ? (low activity) [Drider 1993]; alpha-L-rhamnopyranoside + H2O -> alpha-L-rhamnopyranose + ? [Drider 1993]; trehalose + H2O -> beta-D-glucose + ? [Drider 1993]
Substrates and products in Millerozyma farinosa: (2-hydroxymethylphenyl)-beta-D-glucopyranoside + H2O -> 2-hydroxymethylphenol + beta-D-glucose (salicin) [Drider 1993]; (4-hydroxyphenyl)-beta-D-glucopyranoside + H2O -> 4-hydroxyphenol + beta-D-glucopyranose (arbutin) [Drider 1993]; 2-nitrophenyl beta-D-glucopyranoside + H2O -> 2-nitrophenol + D-glucopyranose [Drider 1993]; 4-nitrophenyl beta-D-fucoside + H2O -> 4-nitrophenol + beta-D-fucose [Drider 1993]; 4-nitrophenyl beta-D-galactoside + H2O -> 4-nitrophenol + beta-D-galactose [Drider 1993]; 4-nitrophenyl beta-D-glucopyranoside + H2O -> 4-nitrophenol + D-glucopyranose [Drider 1993]; 4-nitrophenyl-alpha-D-glucoside -> 4-nitrophenol + alpha-D-glucose [Drider 1993]; methyl-beta-D-glucoside + H2O -> beta-D-glucose + methanol (low activity) [Drider 1993]
Metals and ions in Millerozyma farinosa: Fe2+ (activation at 10 mM) [Drider 1993]; Na+ (activation at 10 mM) [Drider 1993]; Ni2+ (activation at 10 mM) [Drider 1993]
Inhibitors (-) in Millerozyma farinosa: Ag2+ (strong inhibition at 10 mM) [Drider 1993]; beta-D-glucose (competitive inhibition, Ki: 8 mM) [Drider 1993]; Cu2+ (moderate inhibition at 10 mM) [Drider 1993]; Fe3+ (moderate inhibition at 10 mM) [Drider 1993]; Hg2+ (strong inhibition at 10 mM) [Drider 1993]; Mg2+ (moderate inhibition at 10 mM) [Drider 1993]; Mn2+ (moderate inhibition at 10 mM) [Drider 1993]; N-bromosuccinimide (inhibition at 10 mM) [Drider 1993]; p-chloromercuribenzoic acid (inhibition at 1 mM) [Drider 1993]; Ru2+ (moderate inhibition at 10 mM) [Drider 1993]
KM in Millerozyma farinosa: 0.44 mM for 4-nitrophenyl-beta-D-glucopyranoside [Drider 1993]
Specific activity in Millerozyma farinosa: 38.63 µmol/min/mg [Drider 1993]
Localisation in Millerozyma farinosa: intracellular (stimulation of enzyme synthesis by cellobiose as carbohydrate source) [Drider 1993]
Source tissue in Millerozyma farinosa: cell culture [Drider 1993]
Subunits in Millerozyma farinosa: dimer (2 * 110000, SDS-PAGE) [Drider 1993]
Molecular weight in Millerozyma farinosa: 110000 Da (2 * 110000, SDS-PAGE) [Drider 1993]; 220000 Da (gel filtration) [Drider 1993]
pH optimum in Millerozyma farinosa: 5.5 [Drider 1993]
Temperature optimum in Millerozyma farinosa: 60 °C [Drider 1993]
Purification in Millerozyma farinosa: to homogeneity, 2step chromatography [Drider 1993]

Protein in Hanseniaspora vineae: studied in [Vasserot 1989]
Natural substrates and products in Hanseniaspora vineae: 2-O-beta-D-glucopyranosyl-D-glucopyranose + H2O -> beta-D-glucose + D-glucose (low activity) [Vasserot 1989]; 2-O-beta-D-glucopyranosyl-D-glucopyranose + H2O -> beta-D-glucose + D-glucose (sophorose) [Vasserot 1989]; 3-O-beta-D-glucopyranosyl-D-glucopyranose + H2O -> beta-D-glucose + D-glucose (laminaribiose) [Vasserot 1989]; 4-O-beta-D-glucopyranosyl-D-glucose + H2O -> beta-D-glucose + D-glucose (cellobiose) [Vasserot 1989]; 6-O-beta-D-glucopyranosyl-D-glucose + H2O -> beta-D-glucose + D-glucose (gentiobiose) [Vasserot 1989]; beta-D-fructofuranosyl-alpha-D-glucopyranoside + H2O -> beta-D-fructofuranose + alpha-D-glucopyranose (low activity) [Vasserot 1989]
Substrates and products in Hanseniaspora vineae: (2-hydroxymethylphenyl)-beta-D-glucopyranoside + H2O -> 2-hydroxymethylphenol + beta-D-glucose (salicin) [Vasserot 1989]; (4-hydroxyphenyl)-beta-D-glucopyranoside + H2O -> 4-hydroxyphenol + beta-D-glucopyranose (arbutin) [Vasserot 1989]; (R)-alpha-[(6-O-beta-D-glucopyranosyl-beta-D-glucopyranosyl)oxy]benzeneacetonitrile + H2O -> HCN + ? (amygdalin) [Vasserot 1989]; 2-nitrophenyl beta-D-glucopyranoside + H2O -> 2-nitrophenol + D-glucopyranose [Vasserot 1989]; 4-nitrophenyl beta-D-fucoside + H2O -> 4-nitrophenol + beta-D-fucose (low activity) [Vasserot 1989]; 4-nitrophenyl beta-D-galactoside + H2O -> 4-nitrophenol + beta-D-galactose (low activity) [Vasserot 1989]; 4-nitrophenyl beta-D-glucopyranoside + H2O -> 4-nitrophenol + D-glucopyranose [Vasserot 1989]; 4-nitrophenyl beta-D-xylopyranoside + H2O -> 4-nitrophenol + beta-D-xylose (low activity) [Vasserot 1989]; 4-nitrophenyl-alpha-D-glucoside -> 4-nitrophenol + alpha-D-glucose (less, but significant hydrolysis) [Vasserot 1989]; cellobiose + H2O -> 2 beta-D-glucose [Vasserot 1989]; methyl-beta-D-glucoside + H2O -> beta-D-glucose + methanol [Vasserot 1989]
Metals and ions in Hanseniaspora vineae: Mn2+ (strong activation) [Vasserot 1989]
Activators (+) in Hanseniaspora vineae: ethanol (activation up to 3 M) [Vasserot 1989]
Inhibitors (-) in Hanseniaspora vineae: beta-D-glucose (competitive inhibition, Ki: 6.5 mM) [Vasserot 1989]; Ca2+ (strong inhibition) [Vasserot 1989]; Co2+ (moderate inhibition) [Vasserot 1989]; Cu2+ (strong inhibition) [Vasserot 1989]; Fe3+ (strong inhibition) [Vasserot 1989]; Hg2+ (strong inhibition) [Vasserot 1989]; Ni2+ (strong inhibition) [Vasserot 1989]
KM in Hanseniaspora vineae: 0.1 mM for 4-nitrophenyl-beta-D-glucopyranoside [Vasserot 1989]; 0.46 mM for arbutin [Vasserot 1989]; 0.5 mM for Salicin [Vasserot 1989]; 8 mM for cellobiose [Vasserot 1989]; 110 mM for methyl-beta-D-glucose [Vasserot 1989]
Specific activity in Hanseniaspora vineae: 67 µmol/min/mg [Vasserot 1989]
Localisation in Hanseniaspora vineae: intracellular [Vasserot 1989]
Source tissue in Hanseniaspora vineae: cell culture [Vasserot 1989]
Subunits in Hanseniaspora vineae: tetramer (4 * 79000, SDS-PAGE) [Vasserot 1989]
Molecular weight in Hanseniaspora vineae: 79000 Da (4 * 79000, SDS-PAGE) [Vasserot 1989]; 295000 Da (gel filtration) [Vasserot 1989]
pH optimum in Hanseniaspora vineae: 6-6.5 [Vasserot 1989]
Temperature optimum in Hanseniaspora vineae: 55 °C [Vasserot 1989]
Thermal stability in Hanseniaspora vineae: 50 °C (rapid inactivation above) [Vasserot 1989]
Purification in Hanseniaspora vineae: to homogeneity, chromatography steps [Vasserot 1989]

Protein in Vanilla planifolia: Andrews [Odoux 2003]
Natural substrates and products in Vanilla planifolia: glucovanillin + H2O -> vanillin + beta-D-glucose [Odoux 2003]
Substrates and products in Vanilla planifolia: esculin + H2O -> beta-D-glucose + esculetin (92% of activity with p-nitrophenyl-beta-D-glucopyranoside) [Odoux 2003]; glucovanillin + H2O -> vanillin + beta-D-glucose (22% of activity with p-nitrophenyl-beta-D-glucopyranoside) [Odoux 2003]; p-nitrophenyl-beta-D-fucopyranoside + H2O -> p-nitrophenol + beta-D-fucose (215% of activity with p-nitrophenyl-beta-D-glucopyranoside) [Odoux 2003]; p-nitrophenyl-beta-D-galactopyranoside + H2O -> p-nitrophenol + beta-D-galactose (61% of activity with p-nitrophenyl-beta-D-glucopyranoside) [Odoux 2003]; p-nitrophenyl-beta-D-glucopyranoside + H2O -> p-nitrophenol + beta-D-glucose [Odoux 2003]; p-nitrophenyl-beta-D-xylopyranoside + H2O -> p-nitrophenol + beta-D-xylose (5% of activity with p-nitrophenyl-beta-D-glucopyranoside) [Odoux 2003]; prunasin + H2O -> D-mandelonitrile + beta-D-glucose (300% of activity with p-nitrophenyl-beta-D-glucopyranoside) [Odoux 2003]; salicin + H2O -> beta-D-glucose + salicylic alcohol (4% of activity with p-nitrophenyl-beta-D-glucopyranoside) [Odoux 2003]
Activators (+) in Vanilla planifolia: 2-mercaptoethanol (500 mM, 2fold activation, inhibition above) [Odoux 2003]
Inhibitors (-) in Vanilla planifolia: 1,4-dithiothreitol (1.5-2 M, complete inhibition) [Odoux 2003]; 1-deoxynojirimycin [Odoux 2003]; 2-mercaptoethanol (2 M, 95% inhibition) [Odoux 2003]; Ag+ (1 mM, 81% inhibition) [Odoux 2003]; Co2+ (1 mM, 53% inhibition) [Odoux 2003]; Cu2+ (1 mM, 96% inhibition) [Odoux 2003]; glucono-delta-lactone [Odoux 2003]; Hg2+ (0.06 mM, 97% inhibition) [Odoux 2003]; Mn2+ (1 mM, 66% inhibition) [Odoux 2003]; not inhibited by D-glucose up to 2 M [Odoux 2003]; Ni2+ (1 mM, 70% inhibition) [Odoux 2003]; Zn2+ (1 mM, 93% inhibition) [Odoux 2003]
Ki in Vanilla planifolia: 0.15 mM for 1-deoxynojirimycin (40°C, pH 7.0) [Odoux 2003]; 0.67 mM for glucono-delta-lactone (40°C, pH 7.0) [Odoux 2003]
KM in Vanilla planifolia: 1.1 mM for p-nitrophenyl-beta-D-glucopyranoside (40°C, pH 7.0) [Odoux 2003]; 20 mM for glucovanillin (40°C, pH 7.0) [Odoux 2003]
Specific activity in Vanilla planifolia: 177.6 µmol/min/mg [Odoux 2003]
Subunits in Vanilla planifolia: tetramer (4 * 50000, SDS-PAGE) [Odoux 2003]
Molecular weight in Vanilla planifolia: 50000 Da (4 * 50000, SDS-PAGE) [Odoux 2003]; 201000 Da (gel filtration) [Odoux 2003]
pH optimum in Vanilla planifolia: 6.5 (very sharp optimum) [Odoux 2003]
pH range in Vanilla planifolia: 5-9 (approx. 5% of maximal activity at pH 5.5 and pH 9.0, respectively) [Odoux 2003]
Temperature optimum in Vanilla planifolia: 40 °C [Odoux 2003]
Temperature range in Vanilla planifolia: 20-70 °C (approx. 25% of maximal activity at 20°C, approx. 15% of maximal activity at 70°C) [Odoux 2003]
pH stability in Vanilla planifolia: 6-12 (complete loss of activity below pH 6.0 after 4 h at 20°C, 37% loss of activity after 4 h at pH 12.0 and 20°C) [Odoux 2003]
Thermal stability in Vanilla planifolia: 20-40 °C (no loss of activity after 30 min) [Odoux 2003]; 50 °C (approx. 40% loss of activity after 30 min) [Odoux 2003]; 60 °C (approx. 80% loss of activity after 30 min) [Odoux 2003]; 70 °C (complete loss of activity after 30 min) [Odoux 2003]
Storage in Vanilla planifolia: 4°C, 20 mM Tris-HCl, pH 8.0, at least 6 months, no loss of activity [Odoux 2003]
Purification in Vanilla planifolia: DEAE-Sepharose, Phenyl-Sepharose, Sephacryl S-300 HR [Odoux 2003]

Protein in Thermosphaera aggregans: Q9YGA8 [Perugino 2003]
Substrates and products in Thermosphaera aggregans: 2,4-dinitrophenyl beta-D-glucopyranoside + H2O -> 2,4-dinitrophenol + D-glucopyranose [Perugino 2003]; 2-nitrophenyl beta-D-galactopyranoside + H2O -> 2-nitrophenol + D-galactopyranose [Perugino 2003]; 2-nitrophenyl beta-D-glucopyranoside + H2O -> 2-nitrophenol + D-glucopyranose [Perugino 2003]; 2-nitrophenyl beta-D-xylopyranoside + H2O -> 2-nitrophenol + D-xylopyranose [Perugino 2003]; 4-nitrophenyl beta-D-glucopyranoside + H2O -> 4-nitrophenol + D-glucopyranose [Perugino 2003]; cellobiose + H2O -> 2 D-glucose [Perugino 2003]
KM in Thermosphaera aggregans: 0.2 mM for 2-nitrophenyl beta-D-glucopyranoside (wild-type, pH 6.5, 65°C) [Perugino 2003]; 0.38 mM for 2-nitrophenyl beta-D-glucopyranoside (wild-type, pH 6.5, 65°C, presence of 2 M formate) [Perugino 2003]; 1.01 mM for 2-nitrophenyl beta-D-glucopyranoside (mutant E387G, pH 6.5, 65°C, presence of 2 M formate) [Perugino 2003]; 2.8 mM for 2-nitrophenyl beta-D-glucopyranoside (mutant N62Y/Q63K/L231F/V303A/E386G/A412V, pH 6.0, 65°C) [Perugino 2003]; 3.1 mM for 2-nitrophenyl beta-D-glucopyranoside (mutant N62Y/Q63K/L231F/V303A/E386G/A412V, pH 5.0, 65°C) [Perugino 2003]; 3.3 mM for 2-nitrophenyl beta-D-glucopyranoside (mutant N62Y/Q63K/L231F/V303A/E386G/A412V, pH 4.0, 65°C) [Perugino 2003]; 6.6 mM for 2-nitrophenyl beta-D-glucopyranoside (mutant N62Y/Q63K/L231F/V303A/E386G/A412V, pH 3.0, 65°C) [Perugino 2003]
kcat in Thermosphaera aggregans: 11.6 s-1 for 2-nitrophenyl beta-D-glucopyranoside (mutant N62Y/Q63K/L231F/V303A/E386G/A412V, pH 6.0, 65°C) [Perugino 2003]; 53.9 s-1 for 2-nitrophenyl beta-D-glucopyranoside (mutant N62Y/Q63K/L231F/V303A/E386G/A412V, pH 5.0, 65°C) [Perugino 2003]; 72.9 s-1 for 2-nitrophenyl beta-D-glucopyranoside (mutant E387G, pH 6.5, 65°C, presence of 2 M formate) [Perugino 2003]; 305 s-1 for 2-nitrophenyl beta-D-glucopyranoside (mutant N62Y/Q63K/L231F/V303A/E386G/A412V, pH 4.0, 65°C) [Perugino 2003]; 309 s-1 for 2-nitrophenyl beta-D-glucopyranoside (wild-type, pH 6.5, 65°C) [Perugino 2003]; 439.8 s-1 for 2-nitrophenyl beta-D-glucopyranoside (wild-type, pH 6.5, 65°C, presence of 2 M formate) [Perugino 2003]; 970 s-1 for 2-nitrophenyl beta-D-glucopyranoside (mutant N62Y/Q63K/L231F/V303A/E386G/A412V, pH 3.0, 65°C) [Perugino 2003]
kcat/KM in Thermosphaera aggregans: 4.2 mM-1 s-1 for 2-nitrophenyl beta-D-glucopyranoside (mutant N62Y/Q63K/L231F/V303A/E386G/A412V, pH 6.0, 65°C) [Perugino 2003]; 17.2 mM-1 s-1 for 2-nitrophenyl beta-D-glucopyranoside (mutant N62Y/Q63K/L231F/V303A/E386G/A412V, pH 5.0, 65°C) [Perugino 2003]; 72.9 mM-1 s-1 for 2-nitrophenyl beta-D-glucopyranoside (mutant E387G, pH 6.5, 65°C, presence of 2 M formate) [Perugino 2003]; 91 mM-1 s-1 for 2-nitrophenyl beta-D-glucopyranoside (mutant N62Y/Q63K/L231F/V303A/E386G/A412V, pH 4.0, 65°C) [Perugino 2003]; 147.4 mM-1 s-1 for 2-nitrophenyl beta-D-glucopyranoside (mutant N62Y/Q63K/L231F/V303A/E386G/A412V, pH 3.0, 65°C) [Perugino 2003]; 1164 mM-1 s-1 for 2-nitrophenyl beta-D-glucopyranoside (wild-type, pH 6.5, 65°C, presence of 2 M formate) [Perugino 2003]; 1575 mM-1 s-1 for 2-nitrophenyl beta-D-glucopyranoside (wild-type, pH 6.5, 65°C) [Perugino 2003]
Specific activity in Thermosphaera aggregans: 0.39 µmol/min/mg (mutant N62Y/Q63K/L231F/V303A/E386G/A412V, substrate cellobiose, pH 3.0, 65°C) [Perugino 2003]; 6.3 µmol/min/mg (mutant N62Y/Q63K/L231F/V303A/E386G/A412V, substrate 2-nitrophenyl beta-D-galactopyranoside, pH 3.0, 65°C) [Perugino 2003]; 6.4 µmol/min/mg (mutant N62Y/Q63K/L231F/V303A/E386G/A412V, substrate 2-nitrophenyl beta-D-xylopyranoside, pH 3.0, 65°C) [Perugino 2003]; 10.4 µmol/min/mg (wild-type, substrate 2-nitrophenyl beta-D-xylopyranoside, pH 3.0, 65°C) [Perugino 2003]; 12 µmol/min/mg (mutant N62Y/Q63K/L231F/V303A/E386G/A412V, substrate 4-nitrophenyl beta-D-glucopyranoside, pH 3.0, 65°C) [Perugino 2003]; 33.8 µmol/min/mg (wild-type, substrate cellobiose, pH 3.0, 65°C) [Perugino 2003]; 61.7 µmol/min/mg (wild-type, substrate 4-nitrophenyl beta-D-glucopyranoside, pH 3.0, 65°C) [Perugino 2003]; 72.2 µmol/min/mg (wild-type, substrate 2-nitrophenyl beta-D-glucopyranoside, pH 3.0, 65°C) [Perugino 2003]; 75 µmol/min/mg (wild-type, substrate 2,4-dinitrophenyl beta-D-glucopyranoside, pH 3.0, 65°C) [Perugino 2003]; 129.8 µmol/min/mg (mutant N62Y/Q63K/L231F/V303A/E386G/A412V, substrate 2-nitrophenyl beta-D-glucopyranoside, pH 3.0, 65°C) [Perugino 2003]; 140.9 µmol/min/mg (wild-type, substrate 2-nitrophenyl beta-D-galactopyranoside, pH 3.0, 65°C) [Perugino 2003]; 207.1 µmol/min/mg (mutant N62Y/Q63K/L231F/V303A/E386G/A412V, substrate 2,4-dinitrophenyl beta-D-glucopyranoside, pH 3.0, 65°C) [Perugino 2003]
Variants in Thermosphaera aggregans: N62Y/Q63K/L231F/V303A/A412V (mutations observed in all the clones isolated) [Perugino 2003]; N62Y/Q63K/L231F/V303A/E386G/A412V (additional mutation in nucleophile residue E386, mutation completely abolishes activity. The addition of 2 M sodium formate as an external nucleophile leads to the recovery of 4.60% activity with accumulation of oligosaccharides. At pH 3.0 and low concentrations of sodium formate buffer, the hyperthermophilic glycosynthase shows kcat values similar to those of the wild-type and 17fold higher than those observed at the usual reactivation conditions in 2 M sodium formate at pH 6.5) [Perugino 2003]

Protein in Paenibacillus polymyxa: bglA (P22073) [Sanz-Aparicio 1998]; studied in [Painbeni 1992]; bglA (P22073) (isozymes BglA and BglB) [Isorna 2007]
Reaction and mechanism in Paenibacillus polymyxa: celloheptaose + 6 H2O = 7 beta-D-glucose (molecular basis of the catalytic mechanism involving the acid/base Glu167 and the nucleophilic Glu356, the structure of BglB shows that several polar residues narrow the active site pocket and contour additional subsites, detailed substrate-binding mode and oligosaccharide-enzyme recognition pattern of BglB, overview, oligomerization in BglA can assist in fine-tuning the specificity of the active centre by modulating the loops surrounding the cavity) [Isorna 2007]
Natural substrates and products in Paenibacillus polymyxa: 4-O-beta-D-glucopyranosyl-D-glucose + H2O <=> beta-D-glucose + D-glucose (cellobiose) [Sanz-Aparicio 1998]; 4-O-beta-D-glucopyranosyl-D-glucose + H2O <=> beta-D-glucose + D-glucose (transglycosylation activity through a third sub-site, ability to accommodate substrates longer than cellobiose) [Sanz-Aparicio 1998]; 4-O-beta-D-glucopyranosyl-D-glucose + H2O <=> beta-D-glucose + D-glucose (cellobiose; product: additional product: cellotriose by transglycosylation activity) [Painbeni 1992]; cellobiose + H2O -> 2 beta-D-glucose [Isorna 2007]
Substrates and products in Paenibacillus polymyxa: 4-nitrophenyl beta-D-glucopyranoside + H2O -> 4-nitrophenol + D-glucopyranose [Painbeni 1992]; cellobiose + H2O -> 2 beta-D-glucose [Painbeni 1992]; 4-nitrophenyl beta-D-glucopyranoside + H2O -> 4-nitrophenol + beta-D-glucose [Isorna 2007]; cellobiose + H2O -> 2 beta-D-glucose (BglA is highly specific for cellobiose, BglB acts as an exo-beta-glucosidase hydrolyzing cellobiose and cellodextrins of higher degree of polymerization) [Isorna 2007]; cellotetraose + 3 H2O -> 4 beta-D-glucose (substrate binding site and structure, overview) [Isorna 2007]
Inhibitors (-) in Paenibacillus polymyxa: beta-D-glucose (competitive inhibition, Ki: 19 mM) [Painbeni 1992]; DTT (30% inhibition at 5 mM) [Painbeni 1992]; Hg2+ (strong inhibition at 1 mM) [Painbeni 1992]; SDS (85% inhibition at 5 mM) [Painbeni 1992]; 2-deoxy-2-fluoro-alpha-D-glucopyranose [Isorna 2007]; thiocellobiose (a substrate analogue-type inhibitor, competitive inhibition, binding structure and inhibition mechanism, overview) [Isorna 2007]
Ki in Paenibacillus polymyxa: 21 mM for thiocellobiose [Isorna 2007]
KM in Paenibacillus polymyxa: 0.6 mM for 4-nitrophenyl-beta-D-glucopyranoside [Painbeni 1992]; 13 mM for cellobiose [Painbeni 1992]; 100 mM for cellobiose [Isorna 2007]
Specific activity in Paenibacillus polymyxa: 2417 µmol/min/mg [Painbeni 1992]
Source tissue in Paenibacillus polymyxa: genomic library [Painbeni 1992]
Subunits in Paenibacillus polymyxa: octamer (composed of 8 identical subunits, (alpha/beta)-8-barrel-structural fold, crystal structure analysis) [Sanz-Aparicio 1998]; monomer (1 * 52000, isozyme BglB, SDS-PAGE) [Isorna 2007]; oligomerization in BglA can assist in fine-tuning the specificity of the active centre by modulating the loops surrounding the cavity, BglB aglycon site structure, overview [Isorna 2007]
Molecular weight in Paenibacillus polymyxa: 50000 Da (SDS-PAGE) [Painbeni 1992]; 52000 Da (1 * 52000, isozyme BglB, SDS-PAGE) [Isorna 2007]
pI in Paenibacillus polymyxa: 5 (about, isozyme BglB, isoelectric focusing) [Isorna 2007]
Crystal structure in Paenibacillus polymyxa: 2.4 and 2.3 A resolution, complexed with gluconate ligand [Sanz-Aparicio 1998]; isozyme BglB with bound inhibitors 2-deoxy-2-fluoro-alpha-D-glucopyranose or thiocellobiose, glucose, or as BglB-cellotetraose complex, X-ray difraction structure determination and analysis at 2.15-2.45 A resolution [Isorna 2007]
Cloning in Paenibacillus polymyxa: expression in Escherichia coli [Painbeni 1992]; expression of isozyme BglB in Escherichia coli [Isorna 2007]
Purification in Paenibacillus polymyxa: to homogeneity, recombinant enzyme [Painbeni 1992]; recombinant isozyme BglB from Escherichia coli to homogeneity [Isorna 2007]
Names used in Paenibacillus polymyxa: BglA [Sanz-Aparicio 1998, Painbeni 1992, Isorna 2007]; beta-glucosidase B [Isorna 2007]; BglB [Isorna 2007]; the enzyme belongs to the glycosyl hydrolase family 1 [Isorna 2007]

References:
[Christakopoulos 1994] Christakopoulos, P.; Goodenough, P.W.; Kekos, D.; Macris, B.J.; Claeyssens, M.; Bhat, M.K. Purification and characterization of an extracellular beta-glucosidase with transglycosylation and exo-glucosidase activities from Fusarium oxysporum (1994), Eur. J. Biochem., 224, 379-385.
[Drider 1993] Drider, D.; Pommares, P.; Chemardin, P.; Arnaud, A.; Galzy, P. Purification and properties of the endocellular beta-glucosidase from Candida cacaoi Buckley and Van Uhden CBS 2020 (1993), J. Appl. Bacteriol., 74, 473-479.
[Sanz-Aparicio 1998] Sanz-Aparicio, J.; Hermoso, J.A.; Martinez-Ripoll, M.; Lequerica, J.L.; Polaina, J. Crystal structure of beta-glucosidase A from Bacillus polymyxa: insights into the catalytic activity in family 1 glycosyl hydrolases (1998), J. Mol. Biol., 275, 491-502.
[Painbeni 1992] Painbeni, E.; Valles, S.; Polaina, J.; Flors, A. Purification and characterization of a Bacillus polymyxa beta-glucosidase expressed in Escherichia coli (1992), J. Bacteriol., 174, 3087-3091.
[Vasserot 1989] Vasserot, Y.; Christiaens, H.; Chemardin, P.; Arnaud, A.; Galzy, P. Purification and properties of a beta-glucosidase of Hanseniaspora vineae Van der Walt and Tscheuschner with the view to its utilization in fruit aroma libration (1989), J. Appl. Bacteriol., 66, 271-279.
[Odoux 2003] Odoux, E.; Chauwin, A.; Brillouet, J.M. Purification and characterization of vanilla bean (Vanilla planifolia Andrews) beta-D-glucosidase (2003), J. Agric. Food Chem., 51, 3168-3173.
[Lau 2001] Lau, A.T.; Wong, W.K. Purification and characterization of a major secretory cellobiase, Cba2, from Cellulomonas biazotea (2001), Protein Expr. Purif., 23, 159-166.
[Rajoka 2004] Rajoka, M.I.; Durrani, I.S.; Khalid, A.M. Kinetics of improved production and thermostability of an intracellular beta-glucosidase from a mutant-derivative of Cellulomonas biazotea (2004), Biotechnol. Lett., 26, 281-285.
[Rajoka 2005] Rajoka, M.I.; Durrani, I.S.; Khalid, A.M. Kinetic studies of the native and mutated intracellular beta-glucosidases from Cellulomonas biazotea (2005), Protein Pept. Lett., 12, 283-288.
[Isorna 2007] Isorna, P.; Polaina, J.; Latorre-Garcia, L.; Canada, F.J.; Gonzalez, B.; Sanz-Aparicio, J. Crystal structures of Paenibacillus polymyxa beta-glucosidase B complexes reveal the molecular basis of substrate specificity and give new insights into the catalytic machinery of family I glycosidases (2007), J. Mol. Biol., 371, 1204-1218.
[Chan 2012] Chan, A.; Wang, Y.; Ng, K.; Fu, Z.; Wong, W. Cloning and characterization of a novel cellobiase gene, cba3, encoding the first known beta-glucosidase of glycoside hydrolase family 1 of Cellulomonas biazotea (2012), Gene, 493, 52-61.
[Perugino 2003] Perugino, G.; Trincone, A.; Giordano, A.; van der Oost, J.; Kaper, T.; Rossi, M.; Moracci, M. Activity of hyperthermophilic glycosynthases is significantly enhanced at acidic pH (2003), Biochemistry, 42, 8484-8493.
[Olajuyigbe 2016] Olajuyigbe, F.; Nlekerem, C.; Ogunyewo, O. Production and characterization of highly thermostable beta-glucosidase during the biodegradation of methyl cellulose by Fusarium oxysporum (2016), Biochem. Res. Int., 2016, 3978124 .